CCAT1 in human cancer
Pivotal prognostic and diagnostic role of the long non-coding RNA colon cancer-associated transcript 1 expression in human cancer. Ni Wang, et al. Mol Med Rep. 2019 Feb;19(2):771-782. PMC6323215, F2

Underlying regulatory mechanisms of CCAT1 in human cancer. (A) C-Myc is able to directly bind to E-box element in CCAT1 promoter regions to activate CCAT1 transcription. (B) CCAT1, which may be activated by H3K27-acetylation, is able to serve as a scaffold for PRC2 and SUV39H1, and modulate the histone methylation of promoter of SPRY4, thereby epigenetically silencing tumour suppressor gene SPRY4. (C) CCAT1 additionally functions as competing endogenous RNA by sponging microRNA to free its target mRNA for protein production. (D) CCAT1 may activate the ERK/MAPK signalling pathway. CCAT1, colon cancer-associated transcript 1; ERK/MAPK, extracellular signal-regulated kinase/mitogen-activated protein kinase; lncRNA, long non-coding RNA; PRC2, polycomb repressive complex 2; SPRY4, sprouty RTK signalling antagonist 4; SUV39H1, suppressor of variegation 3–9 homolog 1.

Possible Homo sapiens genes, matched automatically to the figure's text: MAPK10, AGO2, MAPK3, MAPK1, MAPK8, MAPK9, SPRY4, MAPK14, MAPK13, MAPK11, MAPK12
